Automatic matches of the figure's words to Homo sapiens gene names (unchecked): SUPT20H, SNRPB, ZFP36L1, ETF1, TFAP2C, ZFP36L2, ZNF346, TMEM37

Caption: A: Co-expression network analysis of lncRNAs and their target genes in plant hormone signal transduction pathways. B-F: Co-expressed lncRNAs and their target genes involved in plant hormone signal transduction pathways. In the rectangular box are the lncRNAs involved in the predicted target genes. The upward arrow represents the positive regulation of DEGs by DELs, while the downward arrow represents the negative regulation of DEGs by DELs
Paper: Transcriptomic analysis reveals long non-coding RNA involved in the key metabolic pathway in response to Botrytis cinerea in kiwifruit. Yijia Ma, et al. BMC Plant Biol. 2025;25(NA). PMC11998429, F5
Pathway figure: Co-expression network analysis of lncRNAs and their target genes in plant hormone signal transduction pathways
